Pathway: UMP biosynthesis via de novo pathway
Organism: Tropheryma whipplei (strain Twist) (Whipple's bacillus)

Class: Pyrimidine metabolism

Sub-pathway: UMP from orotate
Step 1 of 2: Orotate phosphoribosyltransferase, gene pyrE (TWT_743), UniProt Q83FI4, EC 2.4.2.10
  orotidine 5'-phosphate + diphosphate = orotate + 5-phospho-alpha-D-ribose 1-diphosphate [RHEA:10380]
  Cofactors: Mg(2+)
  Function: Catalyzes the transfer of a ribosyl phosphate group from 5-phosphoribose 1-diphosphate to orotate, leading to the formation of orotidine monophosphate (OMP).
  Evidence for the pathway: by sequence model
